Organism: Geobacter sulfurreducens (strain ATCC 51573 / DSM 12127 / PCA)

Member: Bifunctional protein FolD 1, gene folD1 (GSU0215), UniProt Q74GN1, EC 1.5.1.5, 3.5.4.9
  (6R)-5,10-methylene-5,6,7,8-tetrahydrofolate + NADP(+) = (6R)-5,10-methenyltetrahydrofolate + NADPH [RHEA:22812]
  (6R)-5,10-methenyltetrahydrofolate + H2O = (6R)-10-formyltetrahydrofolate + H(+) [RHEA:23700]
  Evidence for the pathway: by sequence model
Member: Bifunctional protein FolD 2, gene folD2 (GSU0862), UniProt Q74EU7, EC 1.5.1.5, 3.5.4.9
  (6R)-5,10-methylene-5,6,7,8-tetrahydrofolate + NADP(+) = (6R)-5,10-methenyltetrahydrofolate + NADPH [RHEA:22812]
  (6R)-5,10-methenyltetrahydrofolate + H2O = (6R)-10-formyltetrahydrofolate + H(+) [RHEA:23700]
  Evidence for the pathway: by sequence model
Member: Serine hydroxymethyltransferase, gene glyA (GSU1607), UniProt Q74CR5, EC 2.1.2.1
  (6R)-5,10-methylene-5,6,7,8-tetrahydrofolate + glycine + H2O = (6S)-5,6,7,8-tetrahydrofolate + L-serine [RHEA:15481]
  Cofactors: pyridoxal 5'-phosphate
  Location: Cytoplasm
  Function: Catalyzes the reversible interconversion of serine and glycine with tetrahydrofolate (THF) serving as the one-carbon carrier. This reaction serves as the major source of one-carbon groups required for the biosynthesis of purines, thymidylate, methionine, and other important biomolecules. Also exhibits THF-independent aldolase activity toward beta-hydroxyamino acids, producing glycine and aldehydes, via a retro-aldol mechanism.
  Evidence for the pathway: by sequence model

Pathway: tetrahydrofolate interconversion (one-carbon metabolism) in Geobacter sulfurreducens (strain ATCC 51573 / DSM 12127 / PCA).
